Amsacrine
Mus musculus, Comparative Toxicogenomics Database, MeSH D000677

Amsacrine results in increased expression of mRNA:
- Tnfrsf11b (PMID 11459812)

Amsacrine results in decreased expression of mRNA:
- Tnfsf11 (PMID 11459812)

Effects on cell and tissue processes:
- Amsacrine results in increased cell death, in Lymphocytes, Cell Line, Tumor (PMID 11716434)
- Amsacrine results in increased DNA catabolic process, in Cell Line, Tumor, Cell Nucleus (PMID 6309576)
- coumermycin inhibits the reaction [Amsacrine results in increased DNA catabolic process], in Cell Line, Tumor, Cell Nucleus (PMID 6309576)
- Novobiocin inhibits the reaction [Amsacrine results in increased DNA catabolic process], in Cell Line, Tumor, Cell Nucleus (PMID 6309576)
- Amsacrine inhibits the reaction [INS protein results in increased establishment of protein localization to plasma membrane], in 3T3-L1 Cells (PMID 30591588)
- Amsacrine inhibits the reaction [[INS protein results in increased establishment of protein localization to plasma membrane] which affects the localization of SLC2A4 protein], in 3T3-L1 Cells (PMID 30591588)
- Amsacrine results in increased nucleic acid phosphodiester bond hydrolysis, in Lymphocytes, Cell Line, Tumor (PMID 2836060)
- Amsacrine inhibits the reaction [Vitamin A results in increased positive regulation of retinoic acid receptor signaling pathway], in Embryo, Mammalian, Fibroblasts, Cell Line (PMID 26820057)
